KALRN: pathway-derived functional interactions
Reactome functional interaction network. Organism: Homo sapiens.

KALRN acts on [activation, catalysis] RAC1.
KALRN acts on [activation] PAK1.
KALRN acts on [catalysis] RHOA, RHOB, RHOC, RHOG.
KALRN is acted on by [activation, same reaction] ARF6.
KALRN is functionally linked, without direction, to [same complex, shared input] EFNB1, EFNB2, EFNB3, EPHB2, GNA11, GNA14, GNA15, GNAQ, MAPK6, MAPKAPK5.